RHEA:21248: RNA-directed RNA polymerase (part 10 of 13)

Enzyme classification: EC 2.7.7.48, RNA-directed RNA polymerase; EC 2.7.7.6, DNA-directed RNA polymerase
Equation: RNA(n) + a ribonucleoside 5'-triphosphate = RNA(n+1) + diphosphate
Participants:
- RNA(n): POLYMER:14527; formula H2O(C5H7O6PR)n, charge (0)(-1)n; polymer of CHEBI:140395
- a ribonucleoside 5'-triphosphate [nucleoside 5'-triphoshate(4−)]: CHEBI:61557; formula C5H8O13P3R, charge -4; SMILES *[C@@H]1O[C@H](COP(=O)([O-])OP(=O)([O-])OP(=O)([O-])[O-])[C@@H](O)[C@H]1O
- RNA(n+1): POLYMER:17342; formula H2O(C5H7O6PR)n+1, charge (0)(-1)n+1; polymer of CHEBI:140395
- diphosphate [diphosphate(3−)]: CHEBI:33019; formula HO7P2, charge -3; SMILES O=P([O-])([O-])OP(=O)([O-])O
Status: approved, chemically balanced.
Gene Ontology function: GO:0034062 5'-3' RNA polymerase activity
Cross-references: EcoCyc DNA-DIRECTED-RNA-POLYMERASE-RXN; MetaCyc DNA-DIRECTED-RNA-POLYMERASE-RXN; MetaCyc RNA-DIRECTED-RNA-POLYMERASE-RXN; KEGG R00444

- Pseudomonas phage phi6 (Bacteriophage phi-6): P2, RNA-directed RNA polymerase (P11124; by sequence model)
- Pseudomonas phage phiKMV: gp26, DNA-directed RNA polymerase (Q7Y2D9; by similarity)
- Pseudomonas putida (Arthrobacter siderocapsulatus): rpoB, DNA-directed RNA polymerase subunit beta (P19175; by sequence model); rpoC, DNA-directed RNA polymerase subunit beta' (P19176; by sequence model); rpoA, DNA-directed RNA polymerase subunit alpha (Q8L2F8; by sequence model)
- Pseudomonas putida (strain ATCC 47054 / DSM 6125 / CFBP 8728 / NCIMB 11950 / KT2440): rpoZ, DNA-directed RNA polymerase subunit omega (Q88C82; by sequence model); rpoA, DNA-directed RNA polymerase subunit alpha (Q88QL1; by sequence model); rpoC, DNA-directed RNA polymerase subunit beta' (Q88QP1; by sequence model); rpoB, DNA-directed RNA polymerase subunit beta (Q88QP2; by sequence model)
- Pseudomonas putida (strain ATCC 700007 / DSM 6899 / JCM 31910 / BCRC 17059 / LMG 24140 / F1): rpoB, DNA-directed RNA polymerase subunit beta (A5VXP0; by sequence model); rpoC, DNA-directed RNA polymerase subunit beta' (A5VXP1; by sequence model); rpoA, DNA-directed RNA polymerase subunit alpha (A5VXS2; by sequence model); rpoZ, DNA-directed RNA polymerase subunit omega (A5WB18; by sequence model)
- Pseudomonas putida (strain GB-1): rpoB, DNA-directed RNA polymerase subunit beta (B0KK60; by sequence model); rpoC, DNA-directed RNA polymerase subunit beta' (B0KK61; by sequence model); rpoZ, DNA-directed RNA polymerase subunit omega (B0KQA1; by sequence model)
- Pseudomonas putida (strain W619): rpoZ, DNA-directed RNA polymerase subunit omega (B1J4N3; by sequence model); rpoC, DNA-directed RNA polymerase subunit beta' (B1JDX0; by sequence model); rpoB, DNA-directed RNA polymerase subunit beta (B1JDX1; by sequence model)
- Pseudomonas savastanoi pv. phaseolicola (strain 1448A / Race 6) (Pseudomonas syringae pv. phaseolicola (strain 1448A / Race 6)): rpoB, DNA-directed RNA polymerase subunit beta (Q48D29; by sequence model); rpoC, DNA-directed RNA polymerase subunit beta' (Q48D30; by sequence model); rpoA, DNA-directed RNA polymerase subunit alpha (Q48D61; by sequence model); rpoZ, DNA-directed RNA polymerase subunit omega (Q48Q16; by sequence model)
- Pseudomonas syringae pv. syringae (strain B728a): rpoB, DNA-directed RNA polymerase subunit beta (Q4ZMN7; by sequence model); rpoC, DNA-directed RNA polymerase subunit beta' (Q4ZMN8; by sequence model); rpoA, DNA-directed RNA polymerase subunit alpha (Q4ZMR8; by sequence model); rpoZ, DNA-directed RNA polymerase subunit omega (Q4ZZY9; by sequence model)
- Pseudomonas syringae pv. tomato (strain ATCC BAA-871 / DC3000): rpoA, DNA-directed RNA polymerase subunit alpha (Q889U6; by sequence model); rpoC, DNA-directed RNA polymerase subunit beta' (Q889X7; by sequence model); rpoB, DNA-directed RNA polymerase subunit beta (Q889X8; by sequence model); rpoZ, DNA-directed RNA polymerase subunit omega (Q88BE3; by sequence model)
- Pseudoroegneria spicata (Bluebunch wheatgrass) (Agropyron spicatum): rpoA, DNA-directed RNA polymerase subunit alpha (Q7H6G1; by sequence model)
- Pseudothermotoga lettingae (strain ATCC BAA-301 / DSM 14385 / NBRC 107922 / TMO) (Thermotoga lettingae): rpoB, DNA-directed RNA polymerase subunit beta (A8F4G0; by sequence model); rpoC, DNA-directed RNA polymerase subunit beta' (A8F4G1; by sequence model); rpoA, DNA-directed RNA polymerase subunit alpha (A8F4T9; by sequence model)
- Psilotum nudum (Whisk fern) (Lycopodium nudum): rpoA, DNA-directed RNA polymerase subunit alpha (Q8WHZ1; by sequence model); rpoB, DNA-directed RNA polymerase subunit beta (Q8WI24; by sequence model); rpoC1, DNA-directed RNA polymerase subunit beta' (Q8WI25; by sequence model); rpoC2, DNA-directed RNA polymerase subunit beta'' (Q8WI26; by sequence model)
- Psychrobacter arcticus (strain DSM 17307 / VKM B-2377 / 273-4): rpoB, DNA-directed RNA polymerase subunit beta (Q4FQH3; by sequence model); rpoC, DNA-directed RNA polymerase subunit beta' (Q4FQH4; by sequence model); rpoZ, DNA-directed RNA polymerase subunit omega (Q4FQY6; by sequence model); rpoA, DNA-directed RNA polymerase subunit alpha (Q4FUD1; by sequence model)
- Psychrobacter cryohalolentis (strain ATCC BAA-1226 / DSM 17306 / VKM B-2378 / K5): rpoB, DNA-directed RNA polymerase subunit beta (Q1Q8P9; by sequence model); rpoC, DNA-directed RNA polymerase subunit beta' (Q1Q8Q0; by sequence model); rpoZ, DNA-directed RNA polymerase subunit omega (Q1Q972; by sequence model); rpoA, DNA-directed RNA polymerase subunit alpha (Q1QDG1; by sequence model)
- Psychrobacter sp. (strain PRwf-1): rpoA, DNA-directed RNA polymerase subunit alpha (A5WCL4; by sequence model); rpoZ, DNA-directed RNA polymerase subunit omega (A5WCZ0; by sequence model); rpoC, DNA-directed RNA polymerase subunit beta' (A5WH34; by sequence model); rpoB, DNA-directed RNA polymerase subunit beta (A5WH35; by sequence model)
- Psychromonas ingrahamii (strain DSM 17664 / CCUG 51855 / 37): rpoA1, DNA-directed RNA polymerase subunit alpha 1 (A1SXW8; by sequence model); rpoC, DNA-directed RNA polymerase subunit beta' (A1T064; by sequence model); rpoB, DNA-directed RNA polymerase subunit beta (A1T065; by sequence model); rpoA2, DNA-directed RNA polymerase subunit alpha 2 (A1T0B7; by sequence model); rpoZ, DNA-directed RNA polymerase subunit omega (A1T0P2; by sequence model)
- Puumala virus (strain Bank vole/Russia/CG1820/1984): L, RNA-directed RNA polymerase L (P27176; by sequence model)
- Puumala virus (strain Sotkamo/V-2969/81): L, RNA-directed RNA polymerase L (P0C760; by sequence model)
- Pyrobaculum aerophilum (strain ATCC 51768 / DSM 7523 / JCM 9630 / CIP 104966 / NBRC 100827 / IM2): rpo6, DNA-directed RNA polymerase subunit Rpo6 (Q8ZTF9; by sequence model); rpo12, DNA-directed RNA polymerase subunit Rpo12 (Q8ZVI9; by sequence model); rpo11, DNA-directed RNA polymerase subunit Rpo11 (Q8ZW46; by sequence model); rpo10, DNA-directed RNA polymerase subunit Rpo10 (Q8ZYP9; by sequence model); rpo3, DNA-directed RNA polymerase subunit Rpo3 (Q8ZYQ3; by sequence model); rpo1C, DNA-directed RNA polymerase subunit Rpo1C (Q8ZYQ7; by sequence model); rpo5, DNA-directed RNA polymerase subunit Rpo5 (Q8ZYR0; by sequence model)
- Pyrobaculum arsenaticum (strain DSM 13514 / JCM 11321 / PZ6): rpo12, DNA-directed RNA polymerase subunit Rpo12 (A4WLV9; by sequence model); rpo3, DNA-directed RNA polymerase subunit Rpo3 (A4WNA4; by sequence model); rpo10, DNA-directed RNA polymerase subunit Rpo10 (A4WNA8; by sequence model)
- Pyrobaculum calidifontis (strain DSM 21063 / JCM 11548 / VA1): rpo12, DNA-directed RNA polymerase subunit Rpo12 (A3MWM4; by sequence model); rpo3, DNA-directed RNA polymerase subunit Rpo3 (A3MXZ5; by sequence model); rpo10, DNA-directed RNA polymerase subunit Rpo10 (A3MXZ9; by sequence model)
- Pyrobaculum islandicum (strain DSM 4184 / JCM 9189 / GEO3): rpo10, DNA-directed RNA polymerase subunit Rpo10 (A1RSD9; by sequence model); rpo3, DNA-directed RNA polymerase subunit Rpo3 (A1RSE3; by sequence model)
- Pyrobaculum neutrophilum (strain DSM 2338 / JCM 9278 / NBRC 100436 / V24Sta) (Thermoproteus neutrophilus): rpo12, DNA-directed RNA polymerase subunit Rpo12 (B1Y9C5; by sequence model); rpo3, DNA-directed RNA polymerase subunit Rpo3 (B1YC30; by sequence model); rpo10, DNA-directed RNA polymerase subunit Rpo10 (B1YC34; by sequence model)
- Pyrococcus abyssi (strain GE5 / Orsay): rpo10, DNA-directed RNA polymerase subunit Rpo10 (P60291; by sequence model); rpo6, DNA-directed RNA polymerase subunit Rpo6 (P62014; by sequence model); rpo1C, DNA-directed RNA polymerase subunit Rpo1C (Q9V113; by sequence model); rpo5, DNA-directed RNA polymerase subunit Rpo5 (Q9V116; by sequence model); rpo3, DNA-directed RNA polymerase subunit Rpo3 (Q9V198; by sequence model); rpo12, DNA-directed RNA polymerase subunit Rpo12 (Q9V201; by sequence model); rpo11, DNA-directed RNA polymerase subunit Rpo11 (Q9V2M4; by sequence model)
- Pyrococcus furiosus (strain ATCC 43587 / DSM 3638 / JCM 8422 / Vc1): rpo10, DNA-directed RNA polymerase subunit Rpo10 (P60292; by sequence model); rpo12, DNA-directed RNA polymerase subunit Rpo12 (Q8TZI3; by sequence model); rpo3, DNA-directed RNA polymerase subunit Rpo3 (Q8U0E4; by sequence model); rpo6, DNA-directed RNA polymerase subunit Rpo6 (Q8U0E8; by sequence model); rpo5, DNA-directed RNA polymerase subunit Rpo5 (Q8U0M2; by sequence model); rpo1C, DNA-directed RNA polymerase subunit Rpo1C (Q8U0M5; by sequence model); rpo11, DNA-directed RNA polymerase subunit Rpo11 (Q8U4N1; by sequence model)
- Pyrococcus horikoshii (strain ATCC 700860 / DSM 12428 / JCM 9974 / NBRC 100139 / OT-3): rpo10, DNA-directed RNA polymerase subunit Rpo10 (O59298; by sequence model); rpo3, DNA-directed RNA polymerase subunit Rpo3 (O59303; by sequence model); rpo5, DNA-directed RNA polymerase subunit Rpo5 (O74019; by sequence model); rpo12, DNA-directed RNA polymerase subunit Rpo12 (O74105; by sequence model); rpo1C, DNA-directed RNA polymerase subunit Rpo1C (O93777; by sequence model); rpo11, DNA-directed RNA polymerase subunit Rpo11 (P57671; by sequence model); rpo6, DNA-directed RNA polymerase subunit Rpo6 (P62015; by sequence model)
- Pyropia yezoensis (Susabi-nori) (Porphyra yezoensis): rpoZ, Putative DNA-directed RNA polymerase subunit omega (Q1XDB1; by sequence model); rpoA, DNA-directed RNA polymerase subunit alpha (Q1XDJ5; by sequence model); rpoB, DNA-directed RNA polymerase subunit beta (Q1XDN5; by sequence model); rpoC1, DNA-directed RNA polymerase subunit beta' (Q1XDN6; by sequence model); rpoC2, DNA-directed RNA polymerase subunit beta'' (Q1XDN7; by sequence model)
- Qbeta virus (strain MX1): RNA-directed RNA polymerase subunit beta (O64308; by similarity)
- Quaranfil virus (isolate QrfV/Tick/Afghanistan/EG_T_377/1968) (QRFV): PB1, RNA-directed RNA polymerase catalytic subunit (D0QX26; by sequence model)
- Rabbit fibroma virus (strain Kasza) (RFV) (Shope fibroma virus (strain Kasza)): RPO7, DNA-directed RNA polymerase 7 kDa subunit (Q9Q921)
- Rabbit hemorrhagic disease virus (strain AST89) (Ra/LV/RHDV/AST89/1989/SP) (RHDV-AST89): ORF1, Genome polyprotein (Q86119; by sequence model)
- Rabbit hemorrhagic disease virus (strain BS89) (Ra/LV/RHDV/BS89/1989/IT) (RHDV-BS89): ORF1, Genome polyprotein (Q89273; by sequence model)
- Rabbit hemorrhagic disease virus (strain Rabbit/Germany/FRG/1989) (Ra/LV/RHDV/GH/1989/GE) (RHDV-FRG): ORF1, Genome polyprotein (P27410; by sequence model)
- Rabbit hemorrhagic disease virus (strain SD) (Ra/LV/RHDV/SD/1989/FR) (RHDV-SD): ORF1, Genome polyprotein (Q86117; by sequence model)
- Rabbit hemorrhagic disease virus (strain V-351) (Ra/LV/RHDV/V351/1991/CK) (RHDV-V351): ORF1, Genome polyprotein (P27411; by sequence model)
- Rabbitpox virus (strain Utrecht) (RPV): RPO35, DNA-directed RNA polymerase 35 kDa subunit (Q6RZF4); RPO132, DNA-directed RNA polymerase 132 kDa polypeptide (Q6RZF8)
- Rabies virus (strain China/DRV) (RABV): L, Large structural protein (Q0GBX5; by sequence model)
- Rabies virus (strain China/MRV) (RABV): L, Large structural protein (Q0GBY0; by sequence model)
- Rabies virus (strain ERA) (RABV): L, Large structural protein (A3F5L9; by sequence model)
- Rabies virus (strain HEP-Flury) (RABV): L, Large structural protein (Q8B6J5; by sequence model)
- Rabies virus (strain India) (RABV): L, Large structural protein (A3RM23; by sequence model)
- Rabies virus (strain Nishigahara RCEH) (RABV): L, Large structural protein (Q9IPJ5; by sequence model)
- Rabies virus (strain PM1503/AVO1) (RABV): L, Large structural protein (Q4F8Z9; by sequence model)
- Rabies virus (strain Pasteur vaccins / PV) (RABV): L, Large structural protein (P11213; by sequence model)
- Rabies virus (strain SAD B19) (RABV): L, Large structural protein (P16289; by sequence model)
- Rabies virus (strain silver-haired bat-associated) (RABV) (SHBRV): L, Large structural protein (Q66T60; by sequence model)
- Ralstonia nicotianae (strain ATCC BAA-1114 / GMI1000) (Ralstonia solanacearum): rpoB, DNA-directed RNA polymerase subunit beta (Q8XUZ8; by sequence model); rpoC, DNA-directed RNA polymerase subunit beta' (Q8XUZ9; by sequence model); rpoA, DNA-directed RNA polymerase subunit alpha (Q8XV38; by sequence model); rpoZ, DNA-directed RNA polymerase subunit omega (Q8XXG0; by sequence model)
- Ralstonia pickettii (strain 12J): rpoZ, DNA-directed RNA polymerase subunit omega (B2U8D3; by sequence model); rpoA, DNA-directed RNA polymerase subunit alpha (B2UEJ3; by sequence model); rpoB, DNA-directed RNA polymerase subunit beta (B2UEN6; by sequence model)
- Ranunculus macranthus (Large buttercup): rpoC2, DNA-directed RNA polymerase subunit beta'' (A1XGM8; by sequence model); rpoC1, DNA-directed RNA polymerase subunit beta' (A1XGM9; by sequence model); rpoA, DNA-directed RNA polymerase subunit alpha (A1XGS0; by sequence model)
- Raspberry bushy dwarf virus (isolate Malling Jewel raspberry/R15) (RBDV): Methyltransferase/helicase/RNA-directed RNA polymerase (Q05983; by sequence model)
- Raspberry ringspot virus (strain cherry) (RpRSV): RNA1 polyprotein (Q6W8W4; by sequence model)
- Rat coronavirus (strain 681) (RCV-SDAV) (Sialodacryoadenitis virus SDAV-681): rep, Replicase polyprotein 1ab (Q9WQ77; by sequence model)
- Reclinomonas americana: rpoA, DNA-directed RNA polymerase subunit alpha, mitochondrial (O21260)
- Red clover mottle virus (RCMV): RNA1 polyprotein (P35930; by sequence model)
- Red clover necrotic mosaic virus (RCNMV): ORF1, RNA-directed RNA polymerase (P22956; by sequence model)
- Renibacterium salmoninarum (strain ATCC 33209 / DSM 20767 / JCM 11484 / NBRC 15589 / NCIMB 2235): rpoA, DNA-directed RNA polymerase subunit alpha (A9WSR1; by sequence model); rpoC, DNA-directed RNA polymerase subunit beta' (A9WSX9; by sequence model); rpoB, DNA-directed RNA polymerase subunit beta (A9WSY0; by sequence model)
- Reovirus type 1 (strain Lang) (T1L) (Mammalian orthoreovirus 1): L1, RNA-directed RNA polymerase lambda-3 (P0CK32; by sequence model)
- Reovirus type 2 (strain D5/Jones) (T2J) (Mammalian orthoreovirus 2): L1, RNA-directed RNA polymerase lambda-3 (P17377; by sequence model)
- Reovirus type 3 (strain Dearing) (T3D) (Mammalian orthoreovirus 3): L1, RNA-directed RNA polymerase lambda-3 (P0CK31; by sequence model)
- Reston ebolavirus (strain Philippines-96) (REBOV) (Reston Ebola virus): L, RNA-directed RNA polymerase L (Q91DD4; by sequence model)
- Reston ebolavirus (strain Reston-89) (REBOV) (Reston Ebola virus): L, RNA-directed RNA polymerase L (Q8JPX5; by sequence model)
- Rhizobium etli (strain ATCC 51251 / DSM 11541 / JCM 21823 / NBRC 15573 / CFN 42): rpoA, DNA-directed RNA polymerase subunit alpha (Q2K9J2; by sequence model); rpoC, DNA-directed RNA polymerase subunit beta' (Q2K9M3; by sequence model); rpoB, DNA-directed RNA polymerase subunit beta (Q2K9M4; by sequence model); rpoZ, DNA-directed RNA polymerase subunit omega (Q2KAE9; by sequence model)
- Rhizobium etli (strain CIAT 652): rpoZ, DNA-directed RNA polymerase subunit omega (B3PUN2; by sequence model); rpoB, DNA-directed RNA polymerase subunit beta (B3PW59; by sequence model); rpoC, DNA-directed RNA polymerase subunit beta' (B3PW60; by sequence model); rpoA, DNA-directed RNA polymerase subunit alpha (B3PWU5; by sequence model)
- Rhizobium johnstonii (strain DSM 114642 / LMG 32736 / 3841) (Rhizobium leguminosarum bv. viciae): rpoA, DNA-directed RNA polymerase subunit alpha (Q1MIB7; by sequence model); rpoC, DNA-directed RNA polymerase subunit beta' (Q1MIE8; by sequence model); rpoB, DNA-directed RNA polymerase subunit beta (Q1MIE9; by sequence model); rpoZ, DNA-directed RNA polymerase subunit omega (Q1MJ60; by sequence model)
- Rhizobium leguminosarum bv. trifolii (strain WSM2304): rpoZ, DNA-directed RNA polymerase subunit omega (B5ZW67; by sequence model); rpoB, DNA-directed RNA polymerase subunit beta (B5ZYS7; by sequence model); rpoA, DNA-directed RNA polymerase subunit alpha (B5ZZ57; by sequence model)
- Rhizobium meliloti (strain 1021) (Ensifer meliloti) (Sinorhizobium meliloti): rpoA, DNA-directed RNA polymerase subunit alpha (Q925Z2); rpoC, DNA-directed RNA polymerase subunit beta' (Q92QH6; by sequence model); rpoB, DNA-directed RNA polymerase subunit beta (Q92QH7; by sequence model); rpoZ, DNA-directed RNA polymerase subunit omega (Q92R52; by sequence model)
- Rhizobium rhizogenes (strain K84 / ATCC BAA-868) (Agrobacterium radiobacter): rpoZ, DNA-directed RNA polymerase subunit omega (B9JC68; by sequence model); rpoB, DNA-directed RNA polymerase subunit beta (B9JDS1; by sequence model); rpoA, DNA-directed RNA polymerase subunit alpha (B9JDV2; by sequence model)
- Rhizorhabdus wittichii (strain DSM 6014 / CCUG 31198 / JCM 15750 / NBRC 105917 / EY 4224 / RW1) (Sphingomonas wittichii): rpoA, DNA-directed RNA polymerase subunit alpha (A5V5X5; by sequence model); rpoC, DNA-directed RNA polymerase subunit beta' (A5VBZ7; by sequence model); rpoB, DNA-directed RNA polymerase subunit beta (A5VBZ8; by sequence model); rpoZ, DNA-directed RNA polymerase subunit omega (A5VC58; by sequence model)
- Rhodococcus erythropolis (strain PR4 / NBRC 100887): rpoB, DNA-directed RNA polymerase subunit beta (C0ZVQ6; by sequence model); rpoC, DNA-directed RNA polymerase subunit beta' (C0ZVQ7; by sequence model); rpoZ, DNA-directed RNA polymerase subunit omega (C0ZZD2; by sequence model)
- Rhodococcus jostii (strain RHA1): rpoZ, DNA-directed RNA polymerase subunit omega (Q0S0L6; by sequence model); rpoA, DNA-directed RNA polymerase subunit alpha (Q0S3E7; by sequence model); rpoB, DNA-directed RNA polymerase subunit beta (Q0SFB3; by sequence model); rpoC, DNA-directed RNA polymerase subunit beta' (Q0SFB4; by sequence model)
- Rhodococcus opacus (strain B4): rpoC, DNA-directed RNA polymerase subunit beta' (C1AYV8; by sequence model); rpoB, DNA-directed RNA polymerase subunit beta (C1AYV9; by sequence model); rpoZ, DNA-directed RNA polymerase subunit omega (C1B4J5; by sequence model)
- Rhodomonas salina (Pyrenomonas salina): rpoC2, DNA-directed RNA polymerase subunit beta'' (A6MVX2; by sequence model); rpoC1, DNA-directed RNA polymerase subunit beta' (A6MVX3; by sequence model); rpoB, DNA-directed RNA polymerase subunit beta (A6MVX4; by sequence model); rpoA, DNA-directed RNA polymerase subunit alpha (A6MW22; by sequence model)
- Rhodopirellula baltica (strain DSM 10527 / NCIMB 13988 / SH1): rpoA, DNA-directed RNA polymerase subunit alpha (Q7UIC5; by sequence model); rpoZ, DNA-directed RNA polymerase subunit omega (Q7UP93; by sequence model); rpoC, DNA-directed RNA polymerase subunit beta' (Q7URW4; by sequence model); rpoB, DNA-directed RNA polymerase subunit beta (Q7URW6; by sequence model)
- Rhodopseudomonas palustris (strain ATCC BAA-98 / CGA009): rpoB, DNA-directed RNA polymerase subunit beta (Q6N4R9; by sequence model); rpoC, DNA-directed RNA polymerase subunit beta' (Q6N4S0; by sequence model); rpoA, DNA-directed RNA polymerase subunit alpha (Q6N4V7; by sequence model); rpoZ, DNA-directed RNA polymerase subunit omega (Q6N6C5; by sequence model)
- Rhodopseudomonas palustris (strain BisA53): rpoB, DNA-directed RNA polymerase subunit beta (Q07KK7; by sequence model); rpoC, DNA-directed RNA polymerase subunit beta' (Q07KK8; by sequence model); rpoA, DNA-directed RNA polymerase subunit alpha (Q07KP2; by sequence model); rpoZ, DNA-directed RNA polymerase subunit omega (Q07M70; by sequence model)
- Rhodopseudomonas palustris (strain BisB18): rpoB, DNA-directed RNA polymerase subunit beta (Q211D8; by sequence model); rpoC, DNA-directed RNA polymerase subunit beta' (Q211D9; by sequence model); rpoA, DNA-directed RNA polymerase subunit alpha (Q211H2; by sequence model); rpoZ, DNA-directed RNA polymerase subunit omega (Q214K2; by sequence model)
- Rhodopseudomonas palustris (strain BisB5): rpoB, DNA-directed RNA polymerase subunit beta (Q134R8; by sequence model); rpoC, DNA-directed RNA polymerase subunit beta' (Q134R9; by sequence model); rpoA, DNA-directed RNA polymerase subunit alpha (Q134V3; by sequence model); rpoZ, DNA-directed RNA polymerase subunit omega (Q136W4; by sequence model)
- Rhodopseudomonas palustris (strain HaA2): rpoZ, DNA-directed RNA polymerase subunit omega (Q2IWV0; by sequence model); rpoA, DNA-directed RNA polymerase subunit alpha (Q2IXN6; by sequence model); rpoC, DNA-directed RNA polymerase subunit beta' (Q2IXR9; by sequence model); rpoB, DNA-directed RNA polymerase subunit beta (Q2IXS0; by sequence model)
- Rhodopseudomonas palustris (strain TIE-1): rpoA, DNA-directed RNA polymerase subunit alpha (B3QBV5; by sequence model); rpoC, DNA-directed RNA polymerase subunit beta' (B3QBZ9; by sequence model); rpoB, DNA-directed RNA polymerase subunit beta (B3QC00; by sequence model); rpoZ, DNA-directed RNA polymerase subunit omega (B3QJG9; by sequence model)
- Rhodospirillum centenum (strain ATCC 51521 / SW): rpoZ, DNA-directed RNA polymerase subunit omega (B6IN07; by sequence model); rpoB, DNA-directed RNA polymerase subunit beta (B6IRP6; by sequence model); rpoC, DNA-directed RNA polymerase subunit beta' (B6IRP7; by sequence model); rpoA, DNA-directed RNA polymerase subunit alpha (B6IRT0; by sequence model)
- Rhodospirillum rubrum (strain ATCC 11170 / ATH 1.1.1 / DSM 467 / LMG 4362 / NCIMB 8255 / S1): rpoB, DNA-directed RNA polymerase subunit beta (Q2RQV3; by sequence model); rpoC, DNA-directed RNA polymerase subunit beta' (Q2RQV4; by sequence model); rpoA, DNA-directed RNA polymerase subunit alpha (Q2RQY4; by sequence model); rpoZ, DNA-directed RNA polymerase subunit omega (Q2RT88; by sequence model)
- Rice dwarf virus (isolate Akita) (RDV): RNA-directed RNA polymerase P1 (Q02119; by sequence model)
- Rice dwarf virus (isolate Fujian) (RDV): S1, RNA-directed RNA polymerase P1 (Q98631; by sequence model)
- Rice gall dwarf virus (RGDV): RNA-directed RNA polymerase P1 (A4PBP6; by sequence model)
- Rice ragged stunt virus (isolate Thailand) (RRSV): RNA-directed RNA polymerase (O92604; by sequence model)
- Rice stripe virus (isolate T) (RSV): pc1, RNA-directed RNA polymerase L (Q85431; by sequence model)
- Rice tungro spherical virus (strain A) (RTSV) (Rice tungro spherical waikavirus): Genome polyprotein (Q83034; by sequence model)
- Rice tungro spherical virus (strain Vt6) (RTSV) (Rice tungro spherical waikavirus): Genome polyprotein (Q91PP5; by sequence model)
- Rice yellow stunt virus (RYSV) (Rice transitory yellowing virus): L, RNA-directed RNA polymerase L (O10378; by sequence model)
- Rickettsia africae (strain ESF-5): rpoB, DNA-directed RNA polymerase subunit beta (C3PMH7; by sequence model); rpoZ, DNA-directed RNA polymerase subunit omega (C3PP13; by sequence model); rpoA, DNA-directed RNA polymerase subunit alpha (C3PP83; by sequence model)
- Rickettsia akari (strain Hartford): rpoB, DNA-directed RNA polymerase subunit beta (A8GMA7; by sequence model); rpoC, DNA-directed RNA polymerase subunit beta' (A8GMA8; by sequence model); rpoZ, DNA-directed RNA polymerase subunit omega (A8GP45; by sequence model); rpoA, DNA-directed RNA polymerase subunit alpha (A8GPC6; by sequence model)
- Rickettsia bellii (strain OSU 85-389): rpoB, DNA-directed RNA polymerase subunit beta (A8GV24; by sequence model); rpoC, DNA-directed RNA polymerase subunit beta' (A8GV25; by sequence model); rpoA, DNA-directed RNA polymerase subunit alpha (A8GVD7; by sequence model); rpoZ, DNA-directed RNA polymerase subunit omega (A8GW64; by sequence model)
- Rickettsia bellii (strain RML369-C): rpoB, DNA-directed RNA polymerase subunit beta (Q1RHD0; by sequence model); rpoC, DNA-directed RNA polymerase subunit beta' (Q1RHD1; by sequence model); rpoA, DNA-directed RNA polymerase subunit alpha (Q1RHP5; by sequence model); rpoZ, DNA-directed RNA polymerase subunit omega (Q1RHU0; by sequence model)
- Rickettsia canadensis (strain McKiel): rpoB, DNA-directed RNA polymerase subunit beta (A8EXK8; by sequence model); rpoC, DNA-directed RNA polymerase subunit beta' (A8EXK9; by sequence model); rpoZ, DNA-directed RNA polymerase subunit omega (A8EYA7; by sequence model); rpoA, DNA-directed RNA polymerase subunit alpha (A8EZJ2; by sequence model)
- Rickettsia conorii (strain ATCC VR-613 / Malish 7): rpoA, DNA-directed RNA polymerase subunit alpha (Q92GZ0; by sequence model); rpoZ, DNA-directed RNA polymerase subunit omega (Q92H89; by sequence model); rpoC, DNA-directed RNA polymerase subunit beta' (Q9RH40; by sequence model); rpoB, DNA-directed RNA polymerase subunit beta (Q9RH41; by sequence model)
- Rickettsia felis (strain ATCC VR-1525 / URRWXCal2) (Rickettsia azadi): rpoB, DNA-directed RNA polymerase subunit beta (Q4UKD4; by sequence model); rpoC, DNA-directed RNA polymerase subunit beta' (Q4UKD5; by sequence model); rpoZ, DNA-directed RNA polymerase subunit omega (Q4UKX8; by sequence model); rpoA, DNA-directed RNA polymerase subunit alpha (Q4UMQ5; by sequence model)
- Rickettsia massiliae: rpoB, DNA-directed RNA polymerase subunit beta (Q9RH43; by sequence model)
- Rickettsia massiliae (strain Mtu5): rpoB, DNA-directed RNA polymerase subunit beta (A8F0P7; by sequence model); rpoC, DNA-directed RNA polymerase subunit beta' (A8F0P8; by sequence model); rpoA, DNA-directed RNA polymerase subunit alpha (A8F2C3; by sequence model)
- Rickettsia peacockii (strain Rustic): rpoZ, DNA-directed RNA polymerase subunit omega (C4K1J3; by sequence model); rpoB, DNA-directed RNA polymerase subunit beta (C4K1N9; by sequence model); rpoA, DNA-directed RNA polymerase subunit alpha (C4K2F5; by sequence model)
- Rickettsia prowazekii (strain Madrid E): rpoB, DNA-directed RNA polymerase subunit beta (O52271; by sequence model); rpoA, DNA-directed RNA polymerase subunit alpha (Q9ZCS9; by sequence model); rpoZ, DNA-directed RNA polymerase subunit omega (Q9ZCX4); rpoC, DNA-directed RNA polymerase subunit beta' (Q9ZE20; by sequence model)
- Rickettsia rickettsii (strain Iowa): rpoA, DNA-directed RNA polymerase subunit alpha (B0BUN6; by sequence model); rpoB, DNA-directed RNA polymerase subunit beta (B0BWA9; by sequence model); rpoC, DNA-directed RNA polymerase subunit beta' (B0BWB0; by sequence model); rpoZ, DNA-directed RNA polymerase subunit omega (B0BYC5; by sequence model)
- Rickettsia rickettsii (strain Sheila Smith): rpoB, DNA-directed RNA polymerase subunit beta (A8GQW4; by sequence model); rpoC, DNA-directed RNA polymerase subunit beta' (A8GQW5; by sequence model); rpoZ, DNA-directed RNA polymerase subunit omega (A8GSU9; by sequence model); rpoA, DNA-directed RNA polymerase subunit alpha (A8GT45; by sequence model)
- Rickettsia typhi (strain ATCC VR-144 / Wilmington): rpoB, DNA-directed RNA polymerase subunit beta (P77941; by sequence model); rpoA, DNA-directed RNA polymerase subunit alpha (Q68WA2; by sequence model); rpoZ, DNA-directed RNA polymerase subunit omega (Q68WF8; by sequence model); rpoC, DNA-directed RNA polymerase subunit beta' (Q68XM7; by sequence model)
- Rift valley fever virus (RVFV): RNA-directed RNA polymerase L (A2SZS3; by sequence model)
- Rinderpest virus (strain RBOK) (RDV): L, RNA-directed RNA polymerase L (P41357; by sequence model)
- Rippkaea orientalis (strain PCC 8801 / RF-1) (Cyanothece sp. (strain PCC 8801)): rpoC1, DNA-directed RNA polymerase subunit gamma (B7JWQ8; by sequence model)
- Rocio virus (ROCV): Genome polyprotein (Q32ZD4; by sequence model)
- Roseiflexus castenholzii (strain DSM 13941 / HLO8): rpoC, DNA-directed RNA polymerase subunit beta' (A7NJM0; by sequence model); rpoA, DNA-directed RNA polymerase subunit alpha (A7NR36; by sequence model)
- Roseiflexus sp. (strain RS-1): rpoA, DNA-directed RNA polymerase subunit alpha (A5USG2; by sequence model); rpoC, DNA-directed RNA polymerase subunit beta' (A5USR6; by sequence model); rpoB, DNA-directed RNA polymerase subunit beta (A5USR7; by sequence model)
- Roseobacter denitrificans (strain ATCC 33942 / OCh 114) (Erythrobacter sp. (strain OCh 114)) (Roseobacter denitrificans): rpoB, DNA-directed RNA polymerase subunit beta (Q160X7; by sequence model); rpoC, DNA-directed RNA polymerase subunit beta' (Q160X8; by sequence model); rpoA, DNA-directed RNA polymerase subunit alpha (Q16AB8; by sequence model); rpoZ, DNA-directed RNA polymerase subunit omega (Q16AJ3; by sequence model)
- Ross river virus (strain NB5092) (RRV): Polyprotein P1234 (P13887; by sequence model)
- Ross river virus (strain T48) (RRV): Polyprotein nsP1234 (P13888; by sequence model)
- Rotavirus A (isolate RVA/Human/Belgium/B4106/2000/G3P11[14]) (RV-A) (Rotavirus A (isolate B4106)): RNA-directed RNA polymerase (Q3ZK55; by sequence model)
- Rotavirus A (isolate RVA/Human/United Kingdom/A64/1987/G10P11[14]) (RV-A): RNA-directed RNA polymerase (B1NKQ9; by sequence model)
- Rotavirus A (isolate RVA/Human/United States/WI61/1983/G9P1A[8]) (RV-A): RNA-directed RNA polymerase (B1NKU1; by sequence model)
- Rotavirus A (isolate RVA/Monkey/South Africa/SA11-H96/1958/G3P5B[2]) (RV-A) (Simian Agent 11 (isolate SI/South Africa/H96/58)): RNA-directed RNA polymerase (A2T3S0; by sequence model)
- Rotavirus A (isolate RVA/Monkey/United States/TUCH/2003/G3P[24]) (RV-A): RNA-directed RNA polymerase (B3F2X5; by sequence model)
- Rotavirus A (strain RVA/Cow/France/RF/1975/G6P6[1]) (RV-A): RNA-directed RNA polymerase (P17468; by sequence model)
- Rotavirus A (strain RVA/Cow/United Kingdom/UK/1975/G6P7[5]) (RV-A): RNA-directed RNA polymerase (P21615; by sequence model)
- Rotavirus A (strain RVA/Cow/United States/NCDV-Lincoln/1969/G6P6[1]) (RV-A) (Rotavirus A (strain Nebraska calf diarrhea virus)): RNA-directed RNA polymerase (A7J398; by sequence model)
- Rotavirus A (strain RVA/Cow/United States/WC3/1981/G6P7[5]) (RV-A) (Rotavirus (strain Wistar calf 3)): RNA-directed RNA polymerase (B2BMF7; by sequence model)
- Rotavirus A (strain RVA/Human/Indonesia/69M/1980/G8P4[10]) (RV-A): RNA-directed RNA polymerase (B2BMQ6; by sequence model)
- Rotavirus A (strain RVA/Human/Japan/AU-1/1982/G3P3[9]) (RV-A): RNA-directed RNA polymerase (A4ZCW2; by sequence model)
- Rotavirus A (strain RVA/Human/Japan/KU/1995/G1P1A[8]) (RV-A): RNA-directed RNA polymerase (Q9QNB3; by sequence model)
- Rotavirus A (strain RVA/Human/Japan/S2/1980/G2P1B[4]) (RV-A): RNA-directed RNA polymerase (A7J390; by sequence model)
- Rotavirus A (strain RVA/Human/Japan/YO/1977/G3P1A[8]) (RV-A): RNA-directed RNA polymerase (A7J3A2; by sequence model)
- Rotavirus A (strain RVA/Human/Philippines/L26/1987/G12P1B[4]) (RV-A): RNA-directed RNA polymerase (A3DSK5; by sequence model)
- Rotavirus A (strain RVA/Human/United Kingdom/ST3/1975/G4P2A[6]) (RV-A) (Rotavirus A (strain St. Thomas 3)): RNA-directed RNA polymerase (B1NKT7; by sequence model)
- Rotavirus A (strain RVA/Human/United States/D/1974/G1P1A[8]) (RV-A): RNA-directed RNA polymerase (B1NKR3; by sequence model)
- Rotavirus A (strain RVA/Human/United States/DS-1/1976/G2P1B[4]) (RV-A) (Rotavirus A (strain DS1)): RNA-directed RNA polymerase (A7J3A6; by sequence model)
- Rotavirus A (strain RVA/Human/United States/P/1974/G3P1A[8]) (RV-A): RNA-directed RNA polymerase (B1NKS9; by sequence model)
- Rotavirus A (strain RVA/Human/United States/Wa/1974/G1P1A[8]) (RV-A): RNA-directed RNA polymerase (A4ZCW8; by sequence model)
- Rotavirus A (strain RVA/Pig/Mexico/YM/1983/G11P9[7]) (RV-A): RNA-directed RNA polymerase (Q85036; by sequence model)
- Rotavirus A (strain RVA/Pig/United States/Gottfried/1983/G4P2B[6]) (RV-A): RNA-directed RNA polymerase (P17699; by sequence model)
- Rotavirus A (strain RVA/SA11-Both/G3P5B[2]) (RV-A) (Simian Agent 11 (strain Both)): RNA-directed RNA polymerase (P22678; by sequence model)
- Rotavirus A (strain RVA/SA11-Patton/G3P[X]) (RV-A) (Simian Agent 11 (strain Patton)): RNA-directed RNA polymerase (O37061; by sequence model)
- Rotavirus B (isolate RVB/Rat/United States/IDIR/1984/G1P[X]) (RV-B) (Rotavirus B (isolate infectious diarrhea of infant rats)): RNA-directed RNA polymerase (P35942; by sequence model)
- Rotavirus C (isolate RVC/Human/United Kingdom/Bristol/1989) (RV-C): RNA-directed RNA polymerase (Q91E95; by sequence model)
- Rotavirus C (strain RVC/Pig/United States/Cowden/1980) (RV-C): RNA-directed RNA polymerase (P26190; by sequence model)
- Rotavirus X (isolate RVX/Human/Bangladesh/NADRV-B219/2002/GXP[X]) (RV ADRV-N) (Rotavirus (isolate novel adult diarrhea rotavirus-B219)): RNA-directed RNA polymerase (A9Q1K7; by sequence model)
- Rotavirus X (strain RVX/Human/China/NADRV-J19/1997/GXP[X]) (RV ADRV-N) (Rotavirus (isolate novel adult diarrhea rotavirus-J19)): RNA-directed RNA polymerase (Q45UG0; by sequence model)
- Rubella virus (RUBV): NSP, Non-structural polyprotein p200 (G3M8F4; by sequence model)
- Rubella virus (strain BRD1) (RUBV): Non-structural polyprotein p200 (Q6X2U4; by sequence model)
- Rubella virus (strain BRDII) (RUBV): Non-structural polyprotein p200 (Q6X2U2; by sequence model)
- Rubella virus (strain Cendehill) (RUBV): Non-structural polyprotein p200 (Q9J6K9; by sequence model)
- Rubella virus (strain RA27/3 vaccine) (RUBV): Non-structural polyprotein p200 (O40955; by sequence model)
- Rubella virus (strain RN-UK86) (RUBV): Non-structural polyprotein p200 (Q8BCR0; by sequence model)
- Rubella virus (strain TO-336 vaccine) (RUBV): Non-structural polyprotein p200 (Q99IE7; by sequence model)
- Rubella virus (strain TO-336) (RUBV): Non-structural polyprotein p200 (Q99IE5; by sequence model)
- Rubella virus (strain Therien) (RUBV): Non-structural polyprotein p200 (P13889; by sequence model)
- Rubrobacter xylanophilus (strain DSM 9941 / JCM 11954 / NBRC 16129 / PRD-1): rpoB, DNA-directed RNA polymerase subunit beta (Q1AU22; by sequence model); rpoC, DNA-directed RNA polymerase subunit beta' (Q1AU23; by sequence model); rpoA, DNA-directed RNA polymerase subunit alpha (Q1AU56; by sequence model); rpoZ, DNA-directed RNA polymerase subunit omega (Q1AVZ4; by sequence model)
- Ruegeria pomeroyi (strain ATCC 700808 / DSM 15171 / DSS-3) (Silicibacter pomeroyi): rpoB, DNA-directed RNA polymerase subunit beta (Q5LMQ5; by sequence model); rpoC, DNA-directed RNA polymerase subunit beta' (Q5LMQ6; by sequence model); rpoZ, DNA-directed RNA polymerase subunit omega (Q5LNK0; by sequence model); rpoA, DNA-directed RNA polymerase subunit alpha (Q5LW32; by sequence model)
- Ruegeria sp. (strain TM1040) (Silicibacter sp.): rpoZ, DNA-directed RNA polymerase subunit omega (Q1GDG8; by sequence model); rpoA, DNA-directed RNA polymerase subunit alpha (Q1GK04; by sequence model); rpoC, DNA-directed RNA polymerase subunit beta' (Q1GK48; by sequence model); rpoB, DNA-directed RNA polymerase subunit beta (Q1GK49; by sequence model)
- Ruminiclostridium cellulolyticum (strain ATCC 35319 / DSM 5812 / JCM 6584 / H10) (Clostridium cellulolyticum): rpoZ, DNA-directed RNA polymerase subunit omega (B8I2Z7; by sequence model); rpoA, DNA-directed RNA polymerase subunit alpha (B8I808; by sequence model)
- Ruthia magnifica subsp. Calyptogena magnifica: rpoA, DNA-directed RNA polymerase subunit alpha (A1AVM5; by sequence model); rpoZ, DNA-directed RNA polymerase subunit omega (A1AW62; by sequence model); rpoC, DNA-directed RNA polymerase subunit beta' (A1AX74; by sequence model); rpoB, DNA-directed RNA polymerase subunit beta (A1AX75; by sequence model)
- Ryegrass mosaic virus (isolate Denmark/Danish) (RGMV): Genome polyprotein (O11436; by sequence model)
- Sabia mammarenavirus (isolate Human/Brasil/SPH114202/1990) (SABV) (Sabi mammarenavirus): L, RNA-directed RNA polymerase L (Q6UY61; by sequence model)
- Saccharolobus islandicus (strain L.S.2.15 / Lassen #1) (Sulfolobus islandicus): rpo3, DNA-directed RNA polymerase subunit Rpo3 (C3MJP7; by sequence model); rpo10, DNA-directed RNA polymerase subunit Rpo10 (C3MJQ1; by sequence model); rpo12, DNA-directed RNA polymerase subunit Rpo12 (C3MQX1; by sequence model); rpo11, DNA-directed RNA polymerase subunit Rpo11 (C3MRD1; by sequence model); rpo5, DNA-directed RNA polymerase subunit Rpo5 (C3MRK1; by sequence model); rpo1C, DNA-directed RNA polymerase subunit Rpo1C (C3MRK4; by sequence model)
- Saccharolobus islandicus (strain M.14.25 / Kamchatka #1) (Sulfolobus islandicus): rpo6, DNA-directed RNA polymerase subunit Rpo6 (C3MUV8; by sequence model); rpo12, DNA-directed RNA polymerase subunit Rpo12 (C3MWV9; by sequence model); rpo11, DNA-directed RNA polymerase subunit Rpo11 (C3MXM0; by sequence model); rpo5, DNA-directed RNA polymerase subunit Rpo5 (C3MY97; by sequence model); rpo1C, DNA-directed RNA polymerase subunit Rpo1C (C3MYA0; by sequence model); rpo3, DNA-directed RNA polymerase subunit Rpo3 (C3MZ05; by sequence model); rpo10, DNA-directed RNA polymerase subunit Rpo10 (C3MZ09; by sequence model)
- Saccharolobus islandicus (strain M.16.27) (Sulfolobus islandicus): rpo11, DNA-directed RNA polymerase subunit Rpo11 (C3MZG6; by sequence model); rpo5, DNA-directed RNA polymerase subunit Rpo5 (C3MZM6; by sequence model); rpo1C, DNA-directed RNA polymerase subunit Rpo1C (C3MZM9; by sequence model); rpo3, DNA-directed RNA polymerase subunit Rpo3 (C3N054; by sequence model); rpo10, DNA-directed RNA polymerase subunit Rpo10 (C3N058; by sequence model); rpo6, DNA-directed RNA polymerase subunit Rpo6 (C3N5H2; by sequence model); rpo12, DNA-directed RNA polymerase subunit Rpo12 (C3N6M6; by sequence model)
